EC 2.6.1.77: taurine--pyruvate aminotransferase

Reaction catalysed:
- taurine + pyruvate = sulfoacetaldehyde + L-alanine
Comments:
- The enzyme from Bilophila wadsworthia catalyzes a reversible reaction that starts an anaerobic taurine degradation pathway.
- beta-alanine is also a significant amino group donor.
- The enzyme from the bacterium Pseudomonas denitrificans PD1222 can also use hypotaurine, producing 2-sulfinoacetaldehyde, which spontaneously hydrolyzes to sulfite and acetaldehyde.
- Unlike EC 2.6.1.55, 2-oxoglutarate cannot serve as an acceptor for the amino group.
Class: Transferases (EC 2.-.-.-) > Transferring nitrogenous groups (EC 2.6.-.-) > Transaminases (EC 2.6.1.-)
Rhea reactions: taurine + pyruvate = sulfoacetaldehyde + L-alanine (RHEA:10420); hypotaurine + pyruvate = 2-sulfinoacetaldehyde + L-alanine (RHEA:58056)
Cofactors recorded on its proteins: pyridoxal 5'-phosphate (4)
Pathways recorded on its proteins:
- Organosulfur degradation; alkanesulfonate degradation (2)
- Organosulfur degradation (1)
- Organosulfur degradation; taurine degradation via aerobic pathway; acetyl phosphate and sulfite from taurine (1)

Swiss-Prot proteins (4 in 4 organisms):
- Bilophila wadsworthia: tpa (Q9APM5)
- Bilophila wadsworthia (strain 3_1_6): tpa (E5Y945)
- Paracoccus denitrificans (strain Pd 1222): hpa/tpa (A1B9Z3)
- Rhodobacter capsulatus (strain ATCC BAA-309 / NBRC 16581 / SB1003): tpa (D5AKY0)
